gellan lyase
KEGG ortholog K20610
EC: 4.2.2.25

Functional classification:
KEGG Orthology (KO) > Not Included in Pathway or Brite > Unclassified: metabolism > Enzymes with EC numbers
Enzymes > 4. Lyases > 4.2  Carbon-oxygen lyases > 4.2.2  Acting on polysaccharides > 4.2.2.25  gellan lyase

Cross-references:
COG: COG0726 COG3979
GO: 0052762

References:
Hashimoto W et al. Polysaccharide lyase: molecular cloning of gellan lyase gene and formation of the lyase from a huge precursor protein in Bacillus sp. GL1. Arch Biochem Biophys 354:31-9 (1998) PMID:9633595
